xanthine(in) + H(+)(in) = xanthine(out) + H(+)(out)
Rhea reaction RHEA:29663

Left side:
- xanthine [9H-xanthine] (inside): CHEBI:17712; formula C5H4N4O2, charge 0; SMILES O=c1[nH]c(=O)c2nc[nH]c2[nH]1
- H(+) [hydron] (inside): CHEBI:15378; formula H, charge 1; SMILES [H+]
Right side:
- xanthine [9H-xanthine] (outside): CHEBI:17712; formula C5H4N4O2, charge 0; SMILES O=c1[nH]c(=O)c2nc[nH]c2[nH]1
- H(+) [hydron] (outside): CHEBI:15378; formula H, charge 1; SMILES [H+]
Reaction SMILES (left to right): O=C1NC(=O)C2=C(NC=N2)N1.[H+]>>O=C1NC(=O)C2=C(NC=N2)N1.[H+]
Status: approved, transport across a membrane, chemically balanced.
Cross-references: EcoCyc RXN-5076; MetaCyc RXN-5076

Enzymes curated in Swiss-Prot (7 proteins, 4 organisms):
- Escherichia coli (strain K12): xanP, Xanthine permease XanP (P0AGM9; experimental; PMID:16096267); xanQ, Xanthine permease XanQ (P67444; experimental; PMID:16096267)
- Escherichia coli O157:H7: xanP, Xanthine permease XanP (P0AGN1; by similarity); xanQ, Xanthine permease XanQ (P67446; by similarity)
- Escherichia coli O6:H1 (strain CFT073 / ATCC 700928 / UPEC): xanP, Xanthine permease XanP (P0AGN0; by similarity); xanQ, Xanthine permease XanQ (P67445; by similarity)
- Shigella flexneri: xanP, Xanthine permease XanP (P0AGN2; by similarity)

Literature: PMID:16096267
